EC 3.4.24.60: dactylysin (BRENDA)
Reaction: Hydrolysis of peptides of at least six residues, with bulky hydrophobic residues in the P1' position. Shows a preference for hydrophobic doublets such as -Phe-/-Phe- and -Phe-/-Leu- in somatostatin-(1-14)-peptide and dynorphin A-(1-6)-peptide, respectively
Class: Hydrolases > Acting on peptide bonds (peptidases) > Metalloendopeptidases
Synonyms: Peptide hormone inactivating endopeptidase, PHIE, peptide hormone inactivating enzyme

Delporte, C.; Carvalho, K.M.; Leseney, A.M.; Winand, J.; Christophe, J.; Cohen, P. A new metallo- endopeptidase from human neuroblastoma NB-OK-1 cells which inactivates atrial natriuretic peptide by selective cleavage at the Ser123-Phe124 bond (1992), Biochem. Biophys. Res. Commun., 182, 158-164.
Organisms: Homo sapiens
Substrates and products: angiotensin II + H2O -> ? (i.e. Asp-Arg-Val-Tyr-Ile-His-Pro-Phe, cleavage site: Tyr4-Ile5); ANP-(103-126) + H2O -> ANP-(103-123) + Phe124-Arg125-Tyr126 (i.e. atrial natriuretic peptide, cleavage sites: Xaa-Phe, Xaa-Leu or Xaa-Ile bonds); Asp-Ala-Asp-Thr-Cys-[D-Arg8]-kermit + H2O -> ? (model substrate, derivative of kermit, cleavage site: Ser12-Phe13); atrial natriuretic peptide + H2O -> ? (cleavage at Ser123-Phe124); bradykinin + H2O -> ? (i.e. Arg-Pro-Pro-Gly-Phe-Ser-Pro-Phe-Arg, major cleavage site: Gly4-Phe5, minor site: Pro7-Pro8); Litorin + H2O -> ? (minor sites: Gly6-His7); Litorin + H2O -> ? (major cleavage sites: His7-Phe8); no cleavage of analogous bonds in [Leu5]-enkephalin, oxytocin, vasopressin; cleavage sites: Xaa-Phe, Xaa-Leu, Xaa-Ile; Neuromedin C + H2O -> ? (Gly-Asn-His-Trp-Ala-Val-Gly-His-Leu-Met-NH2, major cleavage site: His8-Leu9, minor site: Gly7-His8); Somatostatin-14 + H2O -> ? (i.e. Ala-Gly-Cys-Lys-Asn-Phe-Phe-Trp-Lys-Thr-Phe-Thr-Ser-Cys, cleavage site: Phe6-Phe7 within disulfide bridged segment yielding one single product); Substance P + H2O -> ? (major cleavage site: Gly9-Leu10, minor site: Phe7-Phe8)
Metals and ions: metalloendopeptidase
Inhibitors (-): 1,10-phenanthroline (metalloendopeptidase character); benzamidine (weak); EDTA (metalloendopeptidase character); EGTA (metalloendopeptidase character); no inhibition by N-tosyl-L-Phe chloromethyl ketone (i.e. TPCK); pepstatin, guanidylethylmercaptosuccinic acid (i.e. GEMSA), captopril, aprotinin, soybean trypsin inhibitor (i.e. STI), PMSF, IAA; N-ethylmaleimide; p-chloromercuriphenylsulfonic acid; phosphoramidon (not); thiorphan (not); tosyl-Arg methyl ester (i.e. TAME, weak)
KM: 0.019 mM for atrial natriuretic peptide
Localisation: extracellular
Source tissue: neuroblastoma cell line (NB-OK-1)
pH optimum: 7
Purification: partial

Carvalho, K.M.; Joudiou, C.; Boussetta, H.; Leseney, A.M.; Cohen, P. A peptide-hormone-inactivating endopeptidase in Xenopus laevis skin secretion (1992), Proc. Natl. Acad. Sci. USA, 89, 84-88.
Organisms: Xenopus laevis
Natural substrates and products: might be involved in inactivation of a great number of peptide hormones
Substrates and products: (5-28)ANF + H2O -> ANF(5-25) + Phe26-Arg27-Tyr28 (i.e. atrial natriuretic factor, cleavage site: exclusively Ser25-Phe26); angiotensin II + H2O -> ? (i.e. Asp-Arg-Val-Tyr-Ile-His-Pro-Phe, cleavage site: Tyr4-Ile5); bradykinin + H2O -> ? (i.e. Arg-Pro-Pro-Gly-Phe-Ser-Pro-Phe-Arg, major cleavage site: Gly4-Phe5, minor site: Pro7-Pro8); Litorin + H2O -> ? (minor sites: Gly7-His8); Litorin + H2O -> ? (major cleavage sites: His8-Phe9); substrate specificity; exhibits preference for cleavage on amino-terminal side of Phe, Leu or Ile in Xaa-Leu, Xaa-Phe or Xaa-Ile dipeptide; no cleavage of analogous bonds in [Leu5]-enkephalin, oxytocin, vasopressin; cleavage sites: Xaa-Phe, Xaa-Leu, Xaa-Ile; [Leu5]enkephalin amide, minigastrin I; Neuromedin B + H2O -> ? (i.e. Gly-Asn-Leu-Trp-Ala-Thr-Gly-His-Phe-Met-NH2, major cleavage site: His8-Phe9, minor site: Gly7-His8); Neuromedin C + H2O -> ? (Gly-Asn-His-Trp-Ala-Val-Gly-His-Leu-Met-NH2, major cleavage site: His8-Leu9, minor site: Gly7-His8); Somatostatin-14 + H2O -> ? (i.e. Ala-Gly-Cys-Lys-Asn-Phe-Phe-Trp-Lys-Thr-Phe-Thr-Ser-Cys, cleavage site: Phe6-Phe7 within disulfide bridged segment yielding one single product); Substance P + H2O -> ? (major cleavage site: Gly9-Leu10, minor site: Phe7-Phe8); [D-Arg8]-kermit + H2O -> ? (model substrate, derivative of kermit i.e. Asp-Val-Asp-Glu-Arg-Asp-Val-Arg-Gly-Phe-Ala-Ser-Phe-Leu-NH2, cleavage site: Ser12-Phe13)
Metals and ions: metalloendopeptidase
Inhibitors (-): 1,10-phenanthroline (metalloendopeptidase character); Acetorphan (less efficient than phosphoramidon); benzamidine (not); EDTA (metalloendopeptidase character); EGTA (metalloendopeptidase character); Kelatorphan (less efficient than phosphoramidon); pepstatin, guanidylethylmercaptosuccinic acid (i.e. GEMSA), captopril, aprotinin, soybean trypsin inhibitor (i.e. STI), PMSF, IAA; retrothiorphan; N-ethylmaleimide (not); p-chloromercuriphenylsulfonic acid (not); Pentapeptides reproducing or mimicking the COOH-terminal sequence of ANF (24-28 ANF as substrate); phosphoramidon (only at high concentrations, above 0.001 mM); thiorphan (i.e. 3-mercapto-2-benzyl-propanoylglycine, only at high concentrations, above 0.001 mM); tosyl-Arg methyl ester (not); [Leu5]enkephalin (i.e. Tyr-Gly-Gly-Phe-Leu, ANF as substrate); [Leu5]enkephalinamide (ANF as substrate)
KM: 0.018 mM for Somatostatin-14; 0.02 mM for Substance P; 0.021 mM for Neuromedin B; 0.022 mM for Neuromedin C; 0.024 mM for Litorin; 0.041 mM for bradykinin; 0.05 mM for (5-28)ANF; 0.063 mM for angiotensin II
Specific activity: 0.1826 µmol/min/mg ([D-Arg8]-kermit as substrate)
Source tissue: sweat
Subunits: monomer (1 * 100000, Xenopus laevis, SDS-PAGE)
Molecular weight: 100000 Da (1 * 100000, Xenopus laevis, SDS-PAGE)
pH optimum: 7.5
pH range: 6-8 (about half-maximal activity at pH 6 and about 75% of maximal activity at pH 8)
pH stability: 7.4 (24 h stable)
Stability: Resistant to 1.5 M NaCl and 30% v/v methanol
Organic solvents: Methanol (resistant to 30% v/v methanol)

Joudiou, C.; Carvalho, K.M.; Camarao, G.; Boussetta, H.; Cohen, P. Characterization of the thermolysin-like cleavage of biologically active peptides by Xenopus laevis peptide hormone inactivating enzyme (1993), Biochemistry, 32, 5959-5966.
Organisms: Xenopus laevis
Natural substrates and products: might be involved in inactivation of a great number of peptide hormones
Substrates and products: (19-28)ANF peptide + H2O -> ? (i.e. atrial natriuretic factor derived peptide, cleavage site: Gly20-Leu21); (20-28)ANF peptide + H2O -> ? (i.e. atrial natriuretic factor derived peptide); (21-28)ANF octapeptide + H2O -> ? (i.e. atrial natriuretic factor derived peptide); (22-28)ANF heptapeptide + H2O -> ? (i.e. atrial natriuretic factor derived peptide); (23-28)ANF hexapeptide + H2O -> ? (i.e. atrial natriuretic factor derived peptide); (5-11)Substance P heptapeptide + H2O -> ? (i.e. Gln-Gln-Phe-Phe-Gly-Leu-Met-NH2, cleavage site: Gly9-Leu10); (5-28)ANF + H2O -> ANF(5-25) + Phe26-Arg27-Tyr28; (6-11)Substance P hexapeptide + H2O -> ? (i.e. Gln-Phe-Phe-Gly-Leu-Met-NH2, cleavage site: Gly9-Leu10); angiotensin II + H2O -> ? (i.e. Asp-Arg-Val-Tyr-Ile-His-Pro-Phe, cleavage site: Tyr4-Ile5); Antibacterial peptide PGLa + H2O -> ? (i.e. Gly-Met-Ala-Ser-Lys-Ala-Gly-Ala-Ile-Ala-Gly-Lys-Ile-Ala-Lys-Val-Ala-Leu-Lys-Ala-Leu-NH2, a peptide of Xenopus laevis skin secretion, cleavage site: Lys12-Ile13); beta(1-40)Amyloid -> ? (cleavage site: Gly33-Leu34); beta-(1-40)amyloid + H2O -> ?; substrate specificity; minimal peptide chain length required: 6 amino acids; no carboxy or amino peptidase activity; substance P-(7-11)-peptide, [Val26]-(21-28)ANF-peptide or [Ala26]-(21-28)ANF-peptide; hydrolyzes bonds on amino-terminus of hydrophobic amino acids, thermolysin-like cleavage; Xaa-Tyr or Xaa-Trp; cleavage sites: Xaa-Phe, Xaa-Leu, Xaa-Ile; neurokinin + H2O -> ?; Neurokinin A + H2O -> ? (i.e. substance K or neuromedin L, His-Lys-Thr-Asp-Ser-Phe-Val-Gly-Leu-Met-NH2, cleavage site: Gly8-Leu9, not Ser5-Phe6); Somatostatin-14 + H2O -> ? (i.e. Ala-Gly-Cys-Lys-Asn-Phe-Phe-Trp-Lys-Thr-Phe-Thr-Ser-Cys, cleavage site: Phe6-Phe7 within disulfide bridged segment yielding one single product); Substance P + H2O -> ? (i.e. Arg-Pro-Lys-Pro-Gln-Gln-Phe-Phe-Gly-Leu-Met-NH2); Substance P + H2O -> ? (major cleavage site: Gly9-Leu10, minor site: Phe7-Phe8); [Arg0,Leu5,Arg6]enkephalin + H2O -> ? (heptapeptide Arg-Tyr-Gly-Gly-Phe-Leu-Arg, cleavage site: Phe5-Leu6); [Arg0,Leu5]enkephalin + H2O -> ? (hexapeptide Arg-Tyr-Gly-Gly-Phe-Leu, cleavage site: Phe4-Leu5); [D-Arg8]-kermit + H2O -> ? (model substrate, derivative of kermit i.e. Asp-Val-Asp-Glu-Arg-Asp-Val-Arg-Gly-Phe-Ala-Ser-Phe-Leu-NH2, cleavage site: Ser12-Phe13); [Ile26](21-28)ANF octapeptide + H2O -> ?; [Leu26](21-28)ANF octapeptide + H2O -> ?; [Leu5,Arg6]enkephalin + H2O -> ? (hexapeptide Tyr-Gly-Gly-Phe-Leu-Arg, cleavage site: Phe4-Leu5); [Leu5,Ile6]enkephalin + H2O -> ? (hexapeptide Tyr-Gly-Gly-Phe-Leu-Ile, cleavage site: Phe4-Leu5); [Leu5,Lys6]enkephalin + H2O -> ? (hexapeptide Tyr-Gly-Gly-Phe-Leu-Lys, cleavage site: Phe4-Leu5); [Trp26](21-28)ANF octapeptide + H2O -> ?; [Tyr26](21-28)ANF octapeptide + H2O -> ?
Metals and ions: metalloendopeptidase
Inhibitors (-): (24-28)ANF pentapeptide (i.e. Asn-Ser-Phe-Arg-Tyr, weak, substance P as substrate, inhibits cleavage of Gly9-Leu10 and Phe7-Phe8 bonds); (25-28)ANF tetrapeptide (i.e. Ser-Phe-Arg-Tyr, weak, substance P as substrate, inhibits cleavage of Gly9-Leu10 and Phe7-Phe8 bonds); 1,10-phenanthroline (0.01 or 0.05 mM Zn2+, Ca2+ or Mn2+ fully restores; metalloendopeptidase character); beta(25-35)Amyloid peptide (i.e. Gly-Ser-Asn-Lys-Gly-Ala-Ile-Ile-Gly-Leu-Met); beta(31-35)Amyloid pentapeptide (i.e. Ile-Ile-Gly-Leu-Met); beta(31-35)Amyloid-NH2 (i.e. Ile-Ile-Gly-Leu-Met-NH2); CP-96345 (non-peptide agonist of substance P, substance P as substrate, inhibits cleavage of Gly9-Leu10 bond); TIMPS (tissue inhibitor); RP 67580 (non-peptide agonist of substance P, substance P as substrate, inhibits cleavage of Gly9-Leu10 bond); [Ala26]-(21-28)ANF (weak); [Leu5]enkephalin; [Leu5]enkephalinamide; [Val26]-(21-28)ANF (weak)
KM: 0.011 mM for [Arg0,Leu5,Arg6]enkephalin; 0.02 mM for Substance P ([Leu5,Arg6]enkephalin); 0.028 mM for antibacterial peptide PGLa; 0.05 mM for (5-28)ANF; 0.079 mM for [Leu5,Arg6]enkephalin; 0.091 mM for (19-28)ANF peptide; 0.12 mM for [D-Arg8]-kermit; 0.124 mM for (5-11)Substance P heptapeptide; 0.125 mM for beta-(1-40)amyloid; 0.133 mM for [Arg0,Leu5]enkephalin; 0.143 mM for [Ile26](21-28)ANF octapeptide ((6-11)substance P hexapeptide); 0.167 mM for [Leu5,Ile6]enkephalin; 0.2 mM for [Trp26](21-28)ANF octapeptide; 0.208 mM for (22-28)ANF heptapeptide; 0.37 mM for (23-28)ANF hexapeptide; 0.408 mM for [Leu26](21-28)ANF octapeptide; 0.42 mM for neurokinin; 0.513 mM for (20-28)ANF peptide; 0.571 mM for (21-28)ANF octapeptide; 0.6 mM for [Tyr26](21-28)ANF octapeptide
Temperature optimum: 37 °C (assay at)
Storage: 4°C, in 10 mM potassium phosphate buffer, pH 7.5, 0.05% Nonidet P-40, at least 3 months
Purification: improved procedure

Clamagirand, C.; Joudiou, C.; Cohen, P. Dactylysin (2004), Handbook Of Proteolytic Enzymes(Barrett,A. J. ,Rawlings,N. D. ,Woessner,J. F. ,Eds. )Academic Press, 1, 1042-1044.
Organisms: Xenopus laevis
Substrates and products: (Arg0,Leu6)-enkephalin + H2O -> ? (cleavage of Phe4-Leu5); (Leu5,Arg6)-enkephalin + H2O -> YGGF + Leu-Arg (cleavage of Phe4-Leu5); angiotensin II + H2O -> ? (cleavage of Tyr4-Ile5); Antibacterial peptide PGLa + H2O -> ?; atrial natriuretic factor + H2O -> LGCNS + Phe-Arg-Tyr (cleavage of Ser-Phe); beta-amyloid derived peptide + H2O -> ? (cleavage of Gly-Leu); bradykinin + H2O -> ? (cleavage of Gly4-Phe5); dynorphin A + H2O -> ?; dynorphin A1-16 + H2O -> ? (cleavage of Phe-Leu); kermit + H2O -> ? (cleavage of the peptide link Ser-Phe); no cleavage of (Leu5)-enkephalin and (Met5)-enkephalin; Neurokinin A + H2O -> ? (cleavage of Gly-Leu); neurokinin A + H2O -> HKTDSFVG + Leu-Met-NH2; peptide PglA + H2O -> ? (antimicrobial peptide of Xenopus laevis skin secretion predominantly cleaved at the Lys12-Ile13 bond); Somatostatin-14 + H2O -> ? (cleavage of Phe-Phe in the intersulfide bridge motif); substance P + H2O -> RPKQQF + Phe-Gly + Leu-Met-NH2 (cleavage of Gly9-Leu10)
Inhibitors (-): (Leu5)-enkephalin (inhibitor of dactylysin towards substance P); (Met5)-enkephalin (inhibitor of dactylysin towards substance P); 1,10-phenanthroline (strongly inhibits); DTT; EDTA (strongly inhibits); EGTA (strongly inhibits); not inhibited by TIMPs and 1mM captopril; phosphoramidon
Ki: 0.0001 mM for acid-pretreated corn stover (41% inhibition); 0.0001 mM for 1,10-phenanthroline (98% inhibition); 0.001 mM for DTT (70% inhibition when tested on kermit)
KM: 0.011 mM for (Arg0,Leu6)-enkephalin; 0.018 mM for Somatostatin-14; 0.02 mM for Substance P; 0.028 mM for antibacterial peptide PGLa; 0.041 mM for bradykinin; 0.05 mM for dynorphin A; 0.05 mM for atrial natriuretic factor; 0.063 mM for angiotensin II; 0.079 mM for (Leu5,Arg6)-enkephalin; 0.125 mM for Neurokinin A; 0.125 mM for beta-amyloid derived peptide
Source tissue: gland; skin
Molecular weight: 14000 Da (subunit that retains the proteolytic activity); 90000-100000 Da
Purification: 2000fold purified by a four-step fractionation including successively ion-exchange column, hydrophobic chromatographies and gel filtration
Names used: peptide hormone inactivating enzyme; PHIE